Reaction: Dioleoyl phosphatidic acid + Sphingosine kinase 1 <-> Enzyme-ligand complex (SABIO-RK)

Arabidopsis thaliana: sphinganine kinase (EC 2.7.1.91), SPHK1 (Q8L7L1). Source: Phosphatidic acid binds and stimulates Arabidopsis sphingosine kinases (PMID 21330371).
  Dioleoyl phosphatidic acid + Sphingosine kinase 1 => Enzyme-ligand complex